MNXR155932: DM lca3g(c)

Reaction: Lithocholic acid-3glucuronide, CDCA-3G [side 1] = Lithocholic acid-3glucuronide, CDCA-3G [side 2]
Mass and charge balanced. Transport between compartments.
Compounds:
- Lithocholic acid-3glucuronide, CDCA-3G (MNXM1093268; biggM:lca3g)

The same reaction in each source database:
- BiGG DM_lca3g_c (DM lca3g(c)): Lithocholic acid-3glucuronide, CDCA-3G [model boundary] = Lithocholic acid-3glucuronide, CDCA-3G [cytosol]
- BiGG EX_lca3g_e (EX lca3g(e)): Lithocholic acid-3glucuronide, CDCA-3G [model boundary] = Lithocholic acid-3glucuronide, CDCA-3G [extracellular]
- BiGG LCA3Gtr (Glucuronidated Compound Transport (LCA-3G)): Lithocholic acid-3glucuronide, CDCA-3G [endoplasmic reticulum] = Lithocholic acid-3glucuronide, CDCA-3G [cytosol]
